Curated chemical-gene interactions, Comparative Toxicogenomics Database
Organism: Pleuronectes platessa

The compound results in increased expression of mRNA:
- GSTA, GSTA1 (PMID 9020873)

Compound: beta-Naphthoflavone (MeSH D019324)
